TEX10: pathway-derived functional interactions
Reactome functional interaction network. Organism: Homo sapiens.

TEX10 is acted on by [activation, same complex, shared input] BOP1, LAS1L, NOL9, PES1, WDR12.
TEX10 is acted on by [activation] C1D, DDX21, DIS3, EBNA1BP2, ERI1, EXOSC10, GNL3, ISG20L2, MPHOSPH6, MTREX.
TEX10 is functionally linked, without direction, to [same complex] PELP1, SENP3, WDR18.